Compound: Heavenly blue anthocyanin
KEGG compound C08642
Also called: Peonidin 3-(2-(6-(3-(glucosyl)caffeoyl)glucosyl)-6-(4-(6-(3-(glucosyl)caffeoyl)glucosyl)caffeoyl)glucoside) 5-glucoside

[Properties]
- Formula: C79H91O45
- Exact mass: 1759.4832
- Mol weight: 1760.54

[Classification]
- Lipids > PK  Polyketides > PK12 Flavonoids > PK1201 Anthocyanidins
- Phytochemical compounds > Flavonoids > Flavonoids > Anthocyanidins and anthocyanins
- Glycosides > O-glycosides > Anthocyanin glycosides > Glycosylated cyanidin

[Cross-references]
- CAS: 79620-69-2
- PubChem: 10835
- LIPIDMAPS: LMPK12010232
- KNApSAcK: C00002380
- NIKKAJI: J2.766.421K
